# Zur regulon

Organism: Bacillus licheniformis DSM 13
Source: RegPrecise 3
Regulator type: Transcription factor
Regulation mode: repressor
Size: 10 genes in 9 operons
Method: comparative genomics reconstruction; positions are relative to the first gene's start codon

Regulated operons:
- sufE2. Site: TAAATCGTAATTATTATGATTTA at -98 (score 6.8). Genes: sufE2 (BLi01970): Putative iron-sulfur cluster assembly scaffold protein for SUF system, SufE2.
- yciC. Site: CAAATCGAAACAATTACGTTTTA at -38 (score 6.2). Genes: yciC (BLi03212): Putative metal chaperone, involved in Zn homeostasis, GTPase of COG0523 family.
- yciC. Site: TAAATCGTAATAATTACGATTTG at -46 (score 7). Genes: yciC (BLi00765): Putative metal chaperone, involved in Zn homeostasis, GTPase of COG0523 family.
- rpsN2. Site: TAAATCGTAATCATTACGCTTTG at -44 (score 6.7). Genes: rpsN2 (BLi00952): 30S ribosomal protein S14.
- rpmGA1. Site: TAAAGCGTAATGATTACGTTTTA at -37 (score 6.6). Genes: rpmGA1 (BLi02553): 50S ribosomal protein L33.
- ytiB. Site: TAAAACGTAATTGTTTCGATTTG at -111 (score 6.2). Genes: ytiB (BLi03211): Carbonic anhydrase (EC 4.2.1.1).
- rpmE2. Site: TAAAACGTAATTATTACGTTTTG at -39 (score 6.6). Genes: rpmE2 (BLi03214): 50S ribosomal protein L31 type B.
- BLi01934-BLi01933. Sites: CAAATCGTAATAATTACGTTTTG at -245 (score 6.7); CAAATCGGAATAATTCTGTTTTA at -41 (score 5.9). Genes: BLi01934: NADH-ubiquinone oxidoreductase 51 kDa subunit; BLi01933: Putative metal chaperone, involved in Zn homeostasis, GTPase of COG0523 family.
- folE2. Sites: CTAAACGAAATCATTTCGATTTA at -120 (score 5.9); TAAATAGGAACTATTTCGATTTA at -44 (score 6). Genes: folE2 (BLi00762): GTP cyclohydrolase I (EC 3.5.4.16) type 2.

Biological process: Zinc homeostasis
Effector: Zinc ion, (Zn2+)
Regulator family: FUR
Regulator locus tag: BLi02686
Regulog: Zur - Bacillales
